Organism: Pasteurella multocida (strain Pm70)

Member: N-acetylmuramic acid 6-phosphate etherase, gene murQ (PM1576), UniProt P57951, EC 4.2.1.126
  N-acetyl-D-muramate 6-phosphate + H2O = N-acetyl-D-glucosamine 6-phosphate + (R)-lactate [RHEA:26410]
  Evidence for the pathway: by sequence model

Pathway: N-acetylmuramate degradation (amino-sugar metabolism) in Pasteurella multocida (strain Pm70).
